# NCOR2
Organism: Homo sapiens

Complexes listed under this subunit:
- PGR, NCOR2 [PDB; PDB:4oar]
- SPEN, NCOR2 [PDB; PDB:2rt5]
- RUNX1T1, NCOR2 [PDB; PDB:2odd]
- RBPJ-SMRT: RBPJ, NCOR2 [SPIKE]
- BCL6 x2, NCOR2 x2 [PDB; PDB:1r2b]
- ESRRG x6, NCOR2 x3 [PDB; PDB:2gpv]
- HDAC3 x2, NCOR2 x2 [PDB; PDB:4a69]
- GPS2, NCOR2 [PDB, hu.MAP2; PDB:2l5g]
- RXRA x2, NCOR2 x2 [PDB; PDB:3r29, PDB:3r2a]
- PPARA x4, NCOR2 x4 [PDB; PDB:1kkq, PDB:9iwj]
- RORC x4, NCOR2 x4 [PDB; PDB:6ivx, PDB:6a22, PDB:5x8q, PDB:8x7e]
- SMRT complex: HDAC3, TBL1X, GPS2, TBL1XR1, NCOR2 [CORUM, Compleat; PMID 12628926]
- SMRT core complex: HDAC3, TBL1X, NCOR2 [CORUM, Compleat; PMID 10809664, 10944117]
- PPARG x2, NCOR2 x2 [PDB; PDB:8b95, PDB:8b94, PDB:8aqm, PDB:8b8z, PDB:8b90, PDB:9iwk, PDB:8b8x, PDB:8aqn]